Formation of peptidoglycan precursors begins in the cytoplasm, where fructose-6-phosphate (F-6-P) is converted into UDP-GlcNAc through the Glm pathway
Multilevel Regulation of Peptidoglycan Dynamics in Bacteria: From Molecular Mechanisms to Applied Perspectives. Chang Dong, et al. Biomolecules. 2026 May;16(5). PMC13204101, F1

The formation of peptidoglycan precursors begins in the cytoplasm, where fructose-6-phosphate (F-6-P) is converted into UDP-GlcNAc through the Glm pathway. The enzymes MurA and MurB subsequently catalyze the transformation of UDP-GlcNAc into UDP-N-acetylmuramic acid (UDP-MurNAc). Subsequently, sequential addition of amino acids is catalyzed by the MurD-MurF enzymes, resulting in the formation of UDP-MurNAc-pentapeptide. The process then transitions to the cytoplasmic membrane, where MraY facilitates the formation of Lipid I by linking UDP-MurNAc-pentapeptide to undecaprenyl phosphate (UndP). The addition of UDP-GlcNAc generates Lipid II, which is translocated across the membrane by the flippase MurJ. On the extracellular surface, glycosyltransferases (GTases) and transpeptidases (TPases) catalyze the polymerization and cross-linking of glycan strands using Lipid II as a substrate, ultimately forming a new peptidoglycan layer within the cell wall matrix. Among these, l-Ala is converted into d-Ala–d-Ala (Alr and DadX) via the action of alanine racemase and d-alanyl–d-alanine ligase (DdlA). Extracytoplasmic UndP is transported back to the inner membrane by the undecaprenyl phosphate transporter UptA
